Possible Homo sapiens genes, matched automatically to the figure's text: TNF, FOXO3, NFKB1, NFKB2, REL, RELA, RELB, TRIM63, FBN1

Caption: . Schematic description of the in vitro atrophy model and related signaling pathway investigated.
Paper: An in vitro study to assess the effect of hyaluronan-based gels on muscle-derived cells: Highlighting a new perspective in regenerative medicine. Antonietta Stellavato, et al. PLoS One. 2020;15(8):e0236164. PMC7410276, Fig 1
Pathway figure: An in vitro study to assess the effect of hyaluronan-based gels on muscle-derived cells: Highlighting a new perspective in regenerative medicine
